EC 1.8.1.4: dihydrolipoyl dehydrogenase (BRENDA) (part 3 of 8)

Mitra, K.; Shivaji, S. Novel tyrosine-phosphorylated post-pyruvate metabolic enzyme, dihydrolipoamide dehydrogenase, involved in capacitation of hamster spermatozoa (2004), Biol. Reprod., 70, 887-899.
Organisms: Mesocricetus auratus
Protein: DLD (Q811C4) (male)
Natural substrates and products: enzyme is involved in capacitation of spermatozoa in hamster, enzyme regulation in spermatozoa via tyrosine-phosphorylation, overview
Cofactors: FAD (binding site amino acid sequence); NADH
Inhibitors (-): 5-methoxyindole-2-carboxylic acid (specific inhibitor, inhibition in vivo blocks acrosome reaction completely and hyperactivation partially)
Localisation: mitochondrion
Source tissue: spermatozoon; testis
Post-translational modification: phosphoprotein (tyrosine-phosphorylated)
Subunits: x * 56000, SDS-PAGE; the enzyme is the E3 component of 2-keto acid dehydrogenase multienzyme complex
Molecular weight: 56000 Da (x * 56000, SDS-PAGE)
pI: 7.3 (isoelectric focusing)
Names used: dihydrolipoamide dehydrogenase

Chen, H.J.; Chen, Y.M.; Chang, C.M. Lipoyl dehydrogenase catalyzes reduction of nitrated DNA and protein adducts using dihydrolipoic acid or ubiquinol as the cofactor (2002), Chem. Biol. Interact., 140, 199-213.
Organisms: Clostridium kluyveri, Sus scrofa
Natural substrates and products: nitrated DNA + NAD(P)H -> ? (enzyme reduces DNA nitro adducts including 8-nitroguanine, 3-nitrotyrosine, and 8-nitroxanthine, which formed in presence of peroxynitrite and nitryl chloride present in inflamed tissues, the nitrated DNA adducts are unstable and undergo spontaneous depurination which can cause cancer, enzyme might be resonsible for reversing biological nitration processes) [Sus scrofa]; nitrated DNA + NADPH -> DNA + NADP+ + H2O (enzyme reduces DNA nitro adducts including 8-nitroguanine, 3-nitrotyrosine, and 8-nitroxanthine, which formed in presence of peroxynitrite and nitryl chloride present in inflamed tissues, the nitrated DNA adducts are unstable and undergo spontaneous depurination) [Clostridium kluyveri]
Substrates and products: 3-nitrotyrosine + dihydrolipoic acid -> 3-aminotyrosine + lipoic acid + H2O [Sus scrofa, Clostridium kluyveri]; 3-nitrotyrosine + NAD(P)H -> 3-aminotyrosine + NAD(P)+ + H2O [Sus scrofa]; 3-nitrotyrosine + NADPH -> 3-aminotyrosine + NADP+ + H2O [Clostridium kluyveri]; 3-nitrotyrosine + ubiquinol -> 3-aminotyrosine + ubiquinone + H2O [Sus scrofa, Clostridium kluyveri]; 8-nitroguanine + dihydrolipoic acid -> 8-aminoguanine + lipoic acid + H2O [Sus scrofa, Clostridium kluyveri]; 8-nitroguanine + NAD(P)H -> 8-aminoguanine + NAD(P)+ + H2O [Sus scrofa]; 8-nitroguanine + NADPH -> 8-aminoguanine + NADP+ + H2O [Clostridium kluyveri]; 8-nitroguanine + ubiquinol -> 8-aminoguanine + ubiquinone + H2O [Sus scrofa, Clostridium kluyveri]; 8-nitroxanthine + dihydrolipoic acid -> 8-aminoxanthine + lipoic acid + H2O [Sus scrofa, Clostridium kluyveri]; 8-nitroxanthine + NAD(P)H -> 8-aminoxanthine + NAD(P)+ + H2O [Sus scrofa]; 8-nitroxanthine + NADPH -> 8-aminoxanthine + NADP+ + H2O [Clostridium kluyveri]; 8-nitroxanthine + ubiquinol -> 8-aminoxanthine + ubiquinone + H2O [Sus scrofa, Clostridium kluyveri]; substrate specificity, overview [Sus scrofa, Clostridium kluyveri]
Cofactors: dihydrolipoic acid [Sus scrofa, Clostridium kluyveri]; no activity with NADH [Clostridium kluyveri]; NAD(P)H (NADH is the preferred cofactor) [Sus scrofa]; NADPH [Clostridium kluyveri]; ubiquinol [Sus scrofa, Clostridium kluyveri]
Activators (+): lipoic acid (increase in activity might be due to formation of dihydrolipoic acid in the assay system) [Clostridium kluyveri]; ubiquinone (slight increase in activity might be due to formation of ubiquinol in the assay system) [Clostridium kluyveri]
Source tissue: commercial preparation [Sus scrofa, Clostridium kluyveri]; heart [Sus scrofa]
pH optimum: 7 (assay at) [Sus scrofa, Clostridium kluyveri]
Temperature optimum: 37 °C (assay at) [Sus scrofa, Clostridium kluyveri]
Names used: diaphorase [Sus scrofa, Clostridium kluyveri]; lipoamide dehydrogenase [Sus scrofa, Clostridium kluyveri]; lipoyl dehydrogenase [Sus scrofa, Clostridium kluyveri]; NAD(P)H:lipoamide oxidoreductase [Sus scrofa, Clostridium kluyveri]

Wu, Y.Y.; Hsu, T.C.; Chen, T.Y.; Liu, T.C.; Liu, G.Y.; Lee, Y.J.; Tsay, G.J. Proteinase 3 and dihydrolipoamide dehydrogenase (E3) are major autoantigens in hepatitis C virus (HCV) infection (2002), Clin. Exp. Immunol., 128, 347-352.
Organisms: Homo sapiens
Natural substrates and products: the enzyme is one of the major antigens for production of autoantibodies after infection with hepatitis C virus causing autoimmune phenomena like higher prevalences for liver cirrhosis, arthritis, abnormal liver function, and elevated alpha-FP levels, immunocolorimetrical determination of anti-E3 antibody titer after infection in several patients and of clinical manifestations, overview
Names used: dihydrolipoamide dehydrogenase; E3

Xia, L.; Björnstedt, M.; Nordman, T.; Eriksson, L.C.; Olsson, J.M. Reduction of ubiquinone by lipoamide dehydrogenase. An antioxidant regenerating pathway (2001), Eur. J. Biochem., 268, 1486-1490.
Organisms: Sus scrofa
Natural substrates and products: ubiquinone + NAD(P)H => ubiquinol + NAD(P)+
Cofactors: FAD; NAD(P)H (NADPH and NADH are equally effective as cofactors)
Metals and ions: Cd2+ (highly, specifically stimulating for ubiquinone reduction, optimal at 0.5 mM); Zn2+ (highly, specifically stimulating for ubiquinone reduction, optimal at 0.5 mM, Zn2+ slightly elevates the pH-optimum of the enzyme)
Inhibitors (-): NAD(P)+ (product inhibition)
kcat: 72 s-1 for ubiquinone (pH 7.5, 37°C, in absence of Zn2+); 300 s-1 for ubiquinone (pH 7.5, 37°C, in presence of Zn2+)
Specific activity: 0.002 µmol/min/mg (purified enzyme in absence of Zn2+); 0.05 µmol/min/mg (purified enzyme in presence of Zn2+)
Source tissue: commercial preparation (purified enzyme); heart
Subunits: dimer (2 * 55000, about, SDS-PAGE)
Molecular weight: 55000 Da (2 * 55000, about, SDS-PAGE); 115000 Da (gel filtration)
pH optimum: 5.5 (optimum in absence of Zn2+); 6 (optimum in presence of Zn2+)
Temperature optimum: 37 °C (assay at)
Names used: lipoamide dehydrogenase

Igamberdiev, A.U.; Bykova, N.V.; Ens, W.; Hill, R.D. Dihydrolipoamide dehydrogenase from porcine heart catalyzes NADH-dependent scavenging of nitric oxide (2004), FEBS Lett., 568, 146-150.
Organisms: Sus scrofa
Natural substrates and products: the enzyme might play a role in modifying NO levels under specific cell conditions
Substrates and products: 2 ferricytochrome c + NADH -> 2 ferrocytochrome c + NAD+ + H+ (cytochrome c is a poor electron acceptor, only in presence of methylene blue the enzyme shows some activity); metmyoglobin + NADH -> reduced myoglobin + NAD+ (myoglobin is a poor electron acceptor, only in presence of methylene blue the enzyme shows some activity); NADH + H+ + oxidized 2,6-dichlorophenolindophenol -> NAD+ + reduced 2,6-dichlorophenolindophenol; nitric oxide + NADH -> nitrate + NAD+; O2 + NADH -> H2O2 + NAD+; oxidized lipoamide + NADH -> reduced lipoamide + NAD+; oxidized lipoic acid + NADH -> reduced lipoic acid + NAD+
Cofactors: FAD; no activity with NADPH; NADH
Activators (+): methylene blue (stimulates reduction of cytochrome c and myoglobin)
Inhibitors (-): no inhibition of the nitric oxide reduction by cyanide, antimycin A, or diphenyleneiodonium ions; N-ethylmaleimide (over 90% inhibition at 1 mM)
KM: 0.0005 mM for NO (nitric oxide reduction, pH 7.5); 0.01 mM for NADH (nitric oxide reduction, pH 7.5)
Specific activity: 0.5 µmol/min/mg (metmyoglobin reduction, in absence of methylene blue, pH 7.5); 0.6 µmol/min/mg (O2 reduction, pH 6.0); 0.8 µmol/min/mg (cytochrome c reduction, in absence of methylene blue, pH 7.5); 1.7 µmol/min/mg (lipoic acid reduction, pH 6.0); 4.5 µmol/min/mg (metmyoglobin reduction, in presence of methylene blue, pH 7.5); 6.4 µmol/min/mg (cytochrome c reduction, in presence of methylene blue, pH 7.5); 7.2 µmol/min/mg (2,6-dichlorophenolindophenol reduction, pH 6.0); 154 µmol/min/mg (lipoamide reduction, pH 6.0); 210 µmol/min/mg (nitric oxide reduction, pH 6.0)
Source tissue: commercial preparation; heart
Subunits: x * 55000, SDS-PAGE
Molecular weight: 55000 Da (x * 55000, SDS-PAGE)
pH optimum: 5-6 (reduction of nitric oxide, lioamide, lipoic acid, and 2,6-dichlorophenolindophenol); 7.5 (reduction of cytochrome c and myoglobin, oxidation of NADH)
pH range: 5-8 (nitric oxide reduction)
Purification: further purification of the commercial preparation
Names used: dihydrolipoamide dehydrogenase; DLDH

Gutierrez-Correa, J.; Krauth-Siegel, R.L.; Stoppani, A.O. Phenothiazine radicals inactivate Trypanosoma cruzi dihydrolipoamide dehydrogenase: enzyme protection by radical scavengers (2003), Free Radic. Res., 37, 281-291.
Organisms: Trypanosoma cruzi
Substrates and products: lipoamide + NADH -> dihydrolipoamide + NAD+
Cofactors: NADH
Inhibitors (-): 10-(2-dimethylaminopropyl)-dibenzothiazine cation radical (60% inactivation after 10 min incubation and 79% after 30 min using the myeloperoxidase system, 72% inactivation after 10 min incubation using the horseradish peroxidase system); 10-(2-methyl,3-dimethylaminopropyl)-dibenzothiazine cation radical (90% inactivation after 10 min and 30 min incubation using the myeloperoxidase system, 94% inactivation after 10 min incubation using the horseradish peroxidase system); 10-(3-dimethylaminopropyl)-dibenzothiazine cation radical (87% inactivation after 10 min incubation and 89% after 30 min using the myeloperoxidase system, 94% inactivation after 10 min incubation using the horseradish peroxidase system); 2-chloro-10-(3-dimethylaminopropyl)-dibenzothiazine cation radical (45% inactivation after 10 min incubation and 75% after 30 min using the myeloperoxidase system, 89% inactivation after 10 min incubation using the horseradish peroxidase system); 2-chloro-10-[3-(1-methyl-4-piperazinyl)-propyl]-dibenzothiazine cation radical (54% inactivation after 10 min incubation and 80% after 30 min using the myeloperoxidase system, 90% inactivation after 10 min incubation using the horseradish peroxidase system); 2-chloro-10-[3-[1-(2-hydroxyethyl)-4-piperazinyl]propyl]-dibenzothiazine cation radical (42% inactivation after 10 min incubation and 69% after 30 min using the myeloperoxidase system, 79% inactivation after 10 min incubation using the horseradish peroxidase system); 2-methylmercapto-10-[2-(1-methyl-2-piperidinyl)-ethyl]-dibenzothiazine cation radical (77% inactivation after 10 min incubation and 82% after 30 min using the myeloperoxidase system, 85% inactivation after 10 min incubation using the horseradish peroxidase system); 2-propionyl-10-(3-dimethylaminopropyl)-dibenzothiazine cation radical (11% inactivation after 10 min incubation and 32% after 30 min using the myeloperoxidase system, 83% inactivation after 10 min incubation using the horseradish peroxidase system); 2-trifluoromethyl-10-[3-(1-methyl-4-piperazinyl)propyl]-dibenzothiazine cation radical (5% inactivation after 10 min incubation and 16% after 30 min using the myeloperoxidase system, 67% inactivation after 10 min incubation using the horseradish peroxidase system); 2-trifluoromethyl-10-[3-(dimethylamino)propyl]-dibenzothiazine cation radical (2% inactivation after 10 and 30 min incubation using the myeloperoxidase system, 16% inactivation after 10 min incubation using the horseradish peroxidase system); 2-trifluoromethyl-10-[3-[1-(2-hydroxyethyl)4-piperazinyl]propyl]-dibenzothiazine cation radical (1% inactivation after 10 min incubation and 8% after 30 min using the myeloperoxidase system, 61% inactivation after 10 min incubation using the horseradish peroxidase system); no inhibition by the cation radical of 2-cyano-10-[3-(4-hydroxypiperidinyl)propyl]-dibenzothiazine in either peroxidase system; phenothiazine cation radicals (irreversible inactivation dependent on time, radical structure, and radical production enzyme system, radicals are produced by reaction of myeloperoxidase or horse radish peroxidase on the phenothiazines promazine, trimeprazine, thioridazine, chlorpromazine, prochlorperazine, promethazine, and others, in presence of H2O2, protection by radical scavengers e.g. thiol compounds, amino acids and peptides, pyridine dinucleotides like NADH, or best by ascorbate and trolox, overview)
Specific activity: 400 µmol/min/mg (about, purified recombinant enzyme)
pH optimum: 7.4 (assay at)
Temperature optimum: 30 °C (assay at)
Storage: purified recombinant enzyme, -20°C, 100 mM potassium phosphate, 100 mM KCl, pH 7.0, 1 mM EDTA, 50% v/v glycerol, stable for at least 1 year
Cloning: expression in Escherichia coli strain JRG 1342
Names used: dihydrolipoamide dehydrogenase; LADH

Kim, H. Activity of human dihydrolipoamide dehydrogenase is reduced by mutation at threonine-44 of FAD-binding region to valine (2002), J. Biochem. Mol. Biol., 35, 437-441.
Organisms: Homo sapiens
Cofactors: FAD (1 FAD as prosthetic group per enzyme subunit)
Specific activity: 280 µmol/min/mg (purified recombinant mutant T44V enzyme)
Variants: T44V (site-directed mutagenesis, mutation of Thr44 of the FAD-binding region to Val, corresponding to the prokaryotic sequence, results in 2.2fold reduced activity with a slightly different microenvironment at the FAD-binding site)
Subunits: dimer (2 * 50216, amino acid sequence calculation)
Molecular weight: 50216 Da (2 * 50216, amino acid sequence calculation)
pH optimum: 8 (assay at)
Temperature optimum: 37 °C (assay at)
Cloning: expression of mutant T44V in Escherichia coli strain XL1-Blue
Purification: recombinant mutant T44V from Escherichia coli strain XL1-Blue
Names used: dihydrolipoamide dehydrogenase; dihydrolipoamide:NAD+ oxidoreductase; E3; enzyme is a member of the pyridine nucleotide-disulfide oxidoreductase family of enzymes, enzyme is the E3 component of three different 2-ketoacid dehydrogenase multienzyme complexes, i.e. the pyruvate, 2-ketoglutarate, and branched chain 2-keto acid dehydrogenase complexes

Kim, H. Asparagine-473 residue is important to the efficient function of human dihydrolipoamide dehydrogenase (2005), J. Biochem. Mol. Biol., 38, 248-252.
Organisms: Homo sapiens
Reaction and mechanism: protein N6-(dihydrolipoyl)lysine + NAD+ = protein N6-(lipoyl)lysine + NADH + H+ (Asp473 is important for efficient catalytic function of the enzyme)
Natural substrates and products: dihydrolipoamide + NAD+ -> lipoamide + NADH
Cofactors: FAD (prosthetic group, 1 FAD per enzyme subunit); NAD+
Specific activity: 16.6 µmol/min/mg (purified recombinant mutant D473L)
Variants: D473L (site-directed mutagenesis, mutant shows about 37fold decreased activity and small conformational changes compared to the wild-type enzyme)
Subunits: the homodimeric enzyme is the E3 component of 2-ketoacid dehydrogenase multienzyme complex
pH optimum: 8 (assay at)
Temperature optimum: 37 °C (assay at)
Cloning: expression of D473L mutant in Escherichia coli strain XL1-Blue
Purification: recombinant D473L mutant from Escherichia coli to homogeneity
Names used: dihydrolipoamide dehydrogenase; dihydrolipoamide:NAD+ oxidoreductase; E3; enzyme is the E3 component of 2-ketoacid dehydrogenase multienzyme complex

Gazaryan, I.G.; Krasnikov, B.F.; Ashby, G.A.; Thorneley, R.N.; Kristal, B.S.; Brown, A.M. Zinc is a potent inhibitor of thiol oxidoreductase activity and stimulates reactive oxygen species production by lipoamide dehydrogenase (2002), J. Biol. Chem., 277, 10064-10072.
Organisms: Sus scrofa
Reaction and mechanism: protein N6-(dihydrolipoyl)lysine + NAD+ = protein N6-(lipoyl)lysine + NADH + H+ (ping pong mechanism)
Substrates and products: DL-6,8-thiooctic acid amide + NADH <=> ? + NAD+; lipoamide + NADH <=> dihydrolipoamide + NAD+; O2 + NADH -> H2O2 + NAD+ (the enzyme produces reactive oxygen species, i.e. hydrogen peroxide, acting as an oxidase)
Cofactors: FAD; NAD+; NADH
Activators (+): Zn2+ (stimulates the oxygen oxidase activity of the enzyme)
Inhibitors (-): NAD+ (product inhibition of the oxygen oxidase activity); Zn2+ (reversible binding, competitive to lipoamide, uncompetitive to NADH)
Ki: Zn2+ inhibition kinetics and mechanism
KM: dehydrogenase and oxidase activity kinetics
Source tissue: commercial preparation; heart
pH optimum: 7.5 (assay at)
Temperature optimum: 20 °C (assay at)
Purification: further purification of the commercial preparation by gel filtration
Names used: LADH; lipoamide dehydrogenase

Mitra, K.; Rangaraj, N.; Shivaji, S. Novelty of the pyruvate metabolic enzyme dihydrolipoamide dehydrogenase in spermatozoa: Correlation of its localization, tyrosine phosphorylation and activity during sperm capacitation (2005), J. Biol. Chem., 280, 25743-25753.
Organisms: Mesocricetus auratus
Protein: male
Natural substrates and products: dihydrolipoamide + NAD+ <=> lipoamide + NADH (regulation of activity dependent on tyrosine-phosphorylation of the enzyme); the enzyme is required for hyperactivation, i.e. enhanced motility, and acrosome reaction of hamster spermatozoa, the post-pyruvate metabolic enzyme shows dual involvement and regulation during sperm capacitation, control of the directionality of enzyme activity during sperm capacitation
Substrates and products: dihydrolipoamide + NAD+ <=> lipoamide + NADH; NADH + H+ + oxidized 2,6-dichlorophenolindophenol -> NAD+ + reduced 2,6-dichlorophenolindophenol; O2 + NADH -> H2O2 + NAD+
Cofactors: NAD+; NADH
Localisation: acrosome (associated to the matrix, release of enzyme during acrosomal exocytosis); Golgi apparatus (juxtanuclear localization, like Golgi, in spermatids); mitochondrion (in spermatocytes); release of enzyme during acrosomal exocytosis, extramitochondrial localization in epididymal spermatozoa in mammalia
Source tissue: sperm flagellum; spermatid; spermatocyte; spermatozoon
Post-translational modification: phosphoprotein (tyrosine-phosphorylated differently concerning time course in the principal piece of the flagella and the acrosome in capacitated spermatozoa, tyrosine-phosphorylation has regulatory function)
Names used: dihydrolipoamide dehydrogenase; E3; the enzyme is the E3 component of the pyruvate dehydrogenase multienzyme complex

Hiromasa, Y.; Meno, K.; Aso, Y. Denaturation of the Bacillus stearothermophilus dihydrolipoamide dehydrogenase in the presence of guanidine-HCl at low temperature (2003), J. Fac. Agric. Kyushu Univ., 47, 387-394.
Organisms: Geobacillus stearothermophilus
Cofactors: FAD the cofactor is released from the enzyme with guanidine-HCl at concentration above 2 M forming inactive aggregates
Activators (+): Guanidine-HCl 4°C: activates the enzyme 2.5fold at 0.2 M; KCl 4°C: activates the enzyme at concentrations below 1 M; no activation by urea; NaCl 4°C: activates the enzyme at concentrations below 1 M
Inhibitors (-): Guanidine-HCl 4°C: 50% inactivation at 1.0 M, complete inactivation at 1.6 M, reversible
Renaturation: inactivation of the enzyme by guanidine-HCl is reversible by its removal
Names used: dihydrolipoamide dehydrogenase

Bjoernstedt, M.; Nordman, T.; Olsson, J.M. Extramitochondrial reduction of ubiquinone by flavoenzymes (2004), Methods Enzymol., 378, 131-138.
Organisms: Sus scrofa
Natural substrates and products: ubiquinone-10 + NAD(P)H -> ubiquinol-10 + NAD(P)+ (reaction is important to protect the cell e.g. from oxidative stress)
Substrates and products: ubiquinone-10 + NAD(P)H -> ubiquinol-10 + NAD(P)+
Cofactors: FAD (the enzyme contains 1 functionally important FAD per subunit); the enzyme contains 1 disulfide/dithiol per subunit; NAD(P)H (NADPH and NADH are utilized at similar rates for ubiquinone reduction)
Metals and ions: Zn2+ (highly activating ubiquinone reduction, up to 0.5 mM)
Localisation: cytosol; microsome; mitochondrion (enzyme is part of multienzyme complexes in the inner mitochondrial membrane)
Source tissue: cell culture
Subunits: dimer (2 * 55000)
Molecular weight: 55000 Da (2 * 55000)
pH optimum: enzyme prefers acidic pH; 7.5 (assay at)
pH range: 4.5-8
Temperature optimum: 37 °C (assay at)
Purification: partially
Names used: DT-diaphorase; lipoamide dehydrogenase; enzyme belongs to the family of pyridine nucleotide oxidoreductases; ubiquinone reductase

Ivanova, P.; Harizanova, N.; Krasteva, M.; Dimov, S.V.; Ralchev, K. Drosophila dihydrolipoamide dehydrogenase. Protein structure. Developmental expression (2005), Biokhimiya, Biofizika, Molekulyarnaya Biologiya i Genetika, Mikrobiologiya i Fiziologiya, 96, 115-123.
Organisms: Drosophila melanogaster, Drosophila virilis
Substrates and products: dihydrolipoamide + NAD+ -> lipoamide + NADH + H+ [Drosophila melanogaster, Drosophila virilis]
Cofactors: NAD+ [Drosophila melanogaster, Drosophila virilis]; NADH [Drosophila melanogaster, Drosophila virilis]
Names used: DLD [Drosophila melanogaster, Drosophila virilis]; E3 [Drosophila melanogaster, Drosophila virilis]

Kim, H. Examination of the importance of Pro-453 in human dihydrolipoamide dehydrogenase predicted from the three-dimensional structure (2006), Bull. Korean Chem. Soc., 27, 819-820.
Organisms: Homo sapiens
Substrates and products: dihydrolipoamide + NAD+ -> lipoamide + NADH + H+
Cofactors: FAD; NAD+
Specific activity: mutant P453V shows a specific activity of 0.37 units/mg at the saturated substrate concentrations of 2 mM dihydrolipoamide and 3 mM NAD+ at 37°C in a 50 mM potassium phosphate buffer (pH 8.0) containing 1.5 mM EDTA
Variants: P453V (1650fold lower specific activity compared to the wild type enzyme)
Names used: dihydrolipoamide dehydrogenase; dihydrolipoamide:NAD+ oxidoreductase; E3

Gutierrez-Correa, J. Trypanosoma cruzi dihydrolipoamide dehydrogenase as target for phenothiazine cationic radicals. Effect of antioxidants (2006), Curr. Drug Targets, 7, 1155-1179.
Organisms: Trypanosoma cruzi
Substrates and products: dihydrolipoamide + NAD+ <=> lipoamide + NADH + H+; lipoamide + NADH + H+ <=> dihydrolipoamide + NAD+
Cofactors: FAD; NAD+; NADH
Inhibitors (-): chlorpromazine (0.1 mM, 75% inactivation, in the presence of 0.5 U/ml myeloperoxidase and 0.1 mM H2O2 at pH 7.4, 94% inactivation, in the presence of 0.005 mM myoglobin and 0.25 mM H2O2 at pH 7.4, 89% inactivation in the presence of 0.5 U/ml horseradish peroxidase and 0.2 mM H2O2 at pH 7.4); fluphenazine (0.1 mM, 53% inactivation, in the presence of 0.005 mM myoglobin and 0.25 mM H2O2 at pH 7.4, 61% inactivation in the presence of 0.5 U/ml horseradish peroxidase and 0.2 mM H2O2 at pH 7.4); perphenazine (0.1 mM, 69% inactivation, in the presence of 0.5 U/ml myeloperoxidase and 0.1 mM H2O2 at pH 7.4, 75% inactivation, in the presence of 0.005 mM myoglobin and 0.25 mM H2O2 at pH 7.4, 79% inactivation in the presence of 0.5 U/ml horseradish peroxidase and 0.2 mM H2O2 at pH 7.4); prochlorperazine (0.1 mM, 80% inactivation, in the presence of 0.5 U/ml myeloperoxidase and 0.1 mM H2O2 at pH 7.4, 85% inactivation, in the presence of 0.005 mM myoglobin and 0.25 mM H2O2 at pH 7.4, 80% inactivation in the presence of 0.5 U/ml horseradish peroxidase and 0.2 mM H2O2 at pH 7.4); promazine (0.1 mM, 89% inactivation, in the presence of 0.5 U/ml myeloperoxidase and 0.1 mM H2O2 at pH 7.4, 93% inactivation, in the presence of 0.005 mM myoglobin and 0.25 mM H2O2 at pH 7.4, 94% inactivation in the presence of 0.5 U/ml horseradish peroxidase and 0.2 mM H2O2 at pH 7.4, 94% inhibition in the presence of 0.2 mM NADH, 0.5 U/ml myeloperoxidase and 0.1 mM H2O2 after 10 min incubation); Promethazine (0.1 mM, 79% inactivation, in the presence of 0.5 U/ml myeloperoxidase and 0.1 mM H2O2 at pH 7.4, 51% inactivation, in the presence of 0.005 mM myoglobin and 0.25 mM H2O2 at pH 7.4, 72% inactivation in the presence of 0.5 U/ml horseradish peroxidase and 0.2 mM H2O2 at pH 7.4); propericyazine (0.1 mM, 40% inactivation, in the presence of 0.005 mM myoglobin and 0.25 mM H2O2 at pH 7.4); propionylpromazine (0.1 mM, 32% inactivation, in the presence of 0.5 U/ml myeloperoxidase and 0.1 mM H2O2 at pH 7.4, 88% inactivation, in the presence of 0.005 mM myoglobin and 0.25 mM H2O2 at pH 7.4, 83% inactivation in the presence of 0.5 U/ml horseradish peroxidase and 0.2 mM H2O2 at pH 7.4); thioridazine (0.1 mM, 82% inactivation, in the presence of 0.5 U/ml myeloperoxidase and 0.1 mM H2O2 at pH 7.4, 97% inactivation, in the presence of 0.005 mM myoglobin and 0.25 mM H2O2 at pH 7.4, 85% inactivation in the presence of 0.5 U/ml horseradish peroxidase and 0.2 mM H2O2 at pH 7.4, 85% inhibition in the presence of 0.1 mM NADH, 0.5 U/ml myeloperoxidase and 0.1 mM H2O2 after 10 min incubation); Trifluoperazine (0.1 mM, 16% inactivation, in the presence of 0.5 U/ml myeloperoxidase and 0.1 mM H2O2 at pH 7.4, 72% inactivation, in the presence of 0.005 mM myoglobin and 0.25 mM H2O2 at pH 7.4, 67% inactivation in the presence of 0.5 U/ml horseradish peroxidase and 0.2 mM H2O2 at pH 7.4); triflupromazine (0.1 mM, 68% inactivation, in the presence of 0.005 mM myoglobin and 0.25 mM H2O2 at pH 7.4, 16% inactivation in the presence of 0.5 U/ml horseradish peroxidase and 0.2 mM H2O2 at pH 7.4); trimeprazine (0.1 mM, 90% inactivation, in the presence of 0.5 U/ml myeloperoxidase and 0.1 mM H2O2 at pH 7.4, 90% inactivation, in the presence of 0.005 mM myoglobin and 0.25 mM H2O2 at pH 7.4, 94% inactivation in the presence of 0.5 U/ml horseradish peroxidase and 0.2 mM H2O2 at pH 7.4)
Subunits: homodimer
Molecular weight: 50070 Da (enzyme including the bound FAD)
Cloning: expressed in Escherichia coli strain JRG 1342
Names used: dihydrolipoamide dehydrogenase; LADH

Tahara, E.B.; Barros, M.H.; Oliveira, G.A.; Netto, L.E.; Kowaltowski, A.J. Dihydrolipoyl dehydrogenase as a source of reactive oxygen species inhibited by caloric restriction and involved in Saccharomyces cerevisiae aging (2007), FASEB J., 21, 274-283.
Organisms: Saccharomyces cerevisiae
Substrates and products: dihydrolipoamide + NAD+ -> lipoamide + NADH + H+; O2 + NADH + H+ -> H2O2 + NAD+
Cofactors: NAD+; NADH
Inhibitors (-): inhibited by caloric restriction
Localisation: mitochondrion
Variants: deletion of the LPD1 gene prevents oxidative stress in npt1DELTA and bna6DELTA mutants
Application: medicine (dihydrolipoyl dehydrogenase is an important source of reactive oxygen species leading to life span limitation)
Names used: dihydrolipoamide dehydrogenase; LPD1

Odievre, M.H.; Chretien, D.; Munnich, A.; Robinson, B.H.; Dumoulin, R.; Masmoudi, S.; Kadhom, N.; Roetig, A.; Rustin, P.; Bonnefont, J.P. A novel mutation in the dihydrolipoamide dehydrogenase E3 subunit gene (DLD) resulting in an atypical form of alpha-ketoglutarate dehydrogenase deficiency (2005), Hum. Mutat., 25, 323-324.
Organisms: Homo sapiens
Substrates and products: dihydrolipoamide + NAD+ -> lipoamide + NADH + H+
Cofactors: NAD+
Source tissue: fibroblast; skin
Variants: A1444G (substitution located in exon 13 leading to 20% of wild type activity)
Names used: DLD

Hudson, P.; Gorton, T.S.; Papazisi, L.; Cecchini, K.; Frasca, S.; Geary, S.J. Identification of a virulence-associated determinant, dihydrolipoamide dehydrogenase (lpd), in Mycoplasma gallisepticum through in vivo screening of transposon mutants (2006), Infect. Immun., 74, 931-939.
Organisms: Mycoplasma gallisepticum
Variants: insertion mutant Mg7 has an insertion site between amino acids 222 and 223, preventing the expression of over 50% of the carboxyl-terminal portion of the 467-amino-acid protein, the mutant is classified as a potential virulence mutant
Names used: CDS; LPD

Nishimoto, E.; Aso, Y.; Koga, T.; Yamashita, S. Thermal unfolding process of dihydrolipoamide dehydrogenase studied by fluorescence spectroscopy (2006), J. Biochem., 140, 349-357.
Organisms: Geobacillus stearothermophilus
Substrates and products: dihydrolipoamide + NAD+ -> lipoamide + NADH + H+
Cofactors: FAD; NAD+
Temperature range: 30-65 °C
Thermal stability: 65 °C (the enzyme unfolds irreversibly at heat treatment higher than 65°C)
Purification: HiTrap Q column chromatography
Names used: dihydrolipoamide dehydrogenase; LipDH

Kim, H. Activity of human dihydrolipoamide dehydrogenase is largely reduced by mutation at isoleucine-51 to alanine (2006), J. Biochem. Mol. Biol., 39, 223-227.
Organisms: Homo sapiens
Substrates and products: dihydrolipoamide + NAD+ -> lipoamide + NADH + H+
Cofactors: NAD+
Variants: I51A (mutant with about 100fold reduced activity compared to the wild type enzyme)
Cloning: expressed in Escherichia coli
Purification: nickel iminodiacetic acid Sepharose 6B column chromatography
Names used: dihydrolipoamide dehydrogenase; dihydrolipoamide:NAD+ oxidoreductase; E3

Klyachko, N.L.; Shchedrina, V.A.; Efimov, A.V.; Kazakov, S.V.; Gazaryan, I.G.; Kristal, B.S.; Brown, A.M. pH-dependent substrate preference of pig heart lipoamide dehydrogenase varies with oligomeric state: response to mitochondrial matrix acidification (2005), J. Biol. Chem., 280, 16106-16114.
Organisms: Sus scrofa
Protein: DLD (P09623)
Substrates and products: dihydrolipoamide + NAD+ -> lipoamide + NADH + H+
Cofactors: FAD; NAD+
Source tissue: heart
Subunits: dimer (2 * 52000, present at pH 5.8 and 7.5, active at pH 7.5); monomer (1 * 54000, only present and active at pH 5.8); tetramer (present at pH 5.8 and 7.5, active at pH 7.5)
Molecular weight: 52000 Da (2 * 52000, present at pH 5.8 and 7.5, active at pH 7.5); 54000 Da (1 * 54000, only present and active at pH 5.8)
pH optimum: 5.8 (monomeric enzyme); 7.5 (tetrameric and dimeric enzyme)
Purification: Sephadex G-25 column gel filtration
Names used: LADH; lipoamide dehydrogenase

Rajashankar, K.R.; Bryk, R.; Kniewel, R.; Buglino, J.A.; Nathan, C.F.; Lima, C.D. Crystal structure and functional analysis of lipoamide dehydrogenase from Mycobacterium tuberculosis (2005), J. Biol. Chem., 280, 33977-33983.
Organisms: Mycobacterium tuberculosis, Mycobacterium tuberculosis H37Rv
Protein: lpdC (P9WHH9) [Mycobacterium tuberculosis, Mycobacterium tuberculosis H37Rv]
Substrates and products: dihydrolipoamide + NAD+ -> lipoamide + NADH + H+ [Mycobacterium tuberculosis, Mycobacterium tuberculosis H37Rv]
Cofactors: NAD+ [Mycobacterium tuberculosis]
Variants: D5A (4.3% activity of the wild type enzyme) [Mycobacterium tuberculosis]; E91A (49.6% activity of the wild type enzyme) [Mycobacterium tuberculosis]; E91K (62.5% activity of the wild type enzyme) [Mycobacterium tuberculosis]; F464A (5% activity of the wild type enzyme) [Mycobacterium tuberculosis]; H386A (20% activity of the wild type enzyme) [Mycobacterium tuberculosis]; H386K (9% activity of the wild type enzyme) [Mycobacterium tuberculosis]; H460E (69.4% activity of the wild type enzyme) [Mycobacterium tuberculosis]; H98A (3.3% activity of the wild type enzyme) [Mycobacterium tuberculosis]; K103E (17.7% activity of the wild type enzyme) [Mycobacterium tuberculosis]; K105A (44.7% activity of the wild type enzyme) [Mycobacterium tuberculosis]; K216A (58.3% activity of the wild type enzyme) [Mycobacterium tuberculosis]; K220A (81.2% activity of the wild type enzyme) [Mycobacterium tuberculosis]; K223A (67.1% activity of the wild type enzyme) [Mycobacterium tuberculosis]; K223E (70.5% activity of the wild type enzyme) [Mycobacterium tuberculosis]; K224A (55.2% activity of the wild type enzyme) [Mycobacterium tuberculosis]; K376A (52.2% activity of the wild type enzyme) [Mycobacterium tuberculosis]; K67A (67.3% activity of the wild type enzyme) [Mycobacterium tuberculosis]; K67E (64.3% activity of the wild type enzyme) [Mycobacterium tuberculosis]; K88E (74.8% activity of the wild type enzyme) [Mycobacterium tuberculosis]; N43A (11% activity of the wild type enzyme) [Mycobacterium tuberculosis]; R93A (6.5% activity of the wild type enzyme) [Mycobacterium tuberculosis]; R93E (3.6% activity of the wild type enzyme) [Mycobacterium tuberculosis]
Crystal structure: hanging drop vapour diffusion method [Mycobacterium tuberculosis]
Cloning: expressed in Escherichia coli [Mycobacterium tuberculosis]
Purification: metal-affinity chromatography and Superdex 200 gel filtration chromatography [Mycobacterium tuberculosis]
Names used: LDH [Mycobacterium tuberculosis]; lipoamide dehydrogenase [Mycobacterium tuberculosis]; LPD [Mycobacterium tuberculosis]